A logical model (Severe acute respiratory syndrome coronavirus 2)

- Orf8_rough endoplasmic reticulum: level 1 if sa2107 = 1 and csa428 = 1; otherwise 0
   inputs: Orf8 (+)ss sgmRNA_rna (activates), Host translation complex_complex_rough endoplasmic reticulum (activates)
   PMID 31226023, PMID 27712623
- N_epithelial cell (sa1887): level 1 if sa1685 = 1; otherwise 0
   inputs: N_epithelial cell (sa1685) (activates)
   PMID 28720894
- M_endoplasmic reticulum-Golgi intermediate compartment: level 1 if sa1686 = 1; otherwise 0
   inputs: M_rough endoplasmic reticulum (activates)
   PMID 31226023
- E_endoplasmic reticulum-Golgi intermediate compartment: level 1 if sa1687 = 1; otherwise 0
   inputs: E_rough endoplasmic reticulum (activates)
   PMID 31226023
- S_endoplasmic reticulum-Golgi intermediate compartment: level 1 if sa1688 = 1; otherwise 0
   inputs: S_rough endoplasmic reticulum (activates)
   PMID 31226023
- N (+)ss sgmRNA_rna: level 1 if sa2354 = 1; otherwise 0
   inputs: N ds sgmRNA_rna (activates)
- Orf7a_SARS-CoV-2 virion (sa1986): level 1 if sa2245 = 1; otherwise 0
   inputs: Orf7a_endoplasmic reticulum-Golgi intermediate compartment (activates)
   PMID 31226023
- S2_epithelial cell (sa2063): level 1 if (sa1921 = 1 or sa1537 = 1) and csa368 = 1 and sa1544 = 0; otherwise 0
   inputs: ACE2:SPIKE complex_complex_epithelial cell (csa368) (activates), FURIN (activates), TMPRSS2 (activates), Camostat mesylate_drug (inhibits)
   PMID 32142651, PMID 32362314
- E_epithelial cell: level 1 if (sa1601 = 1 or sa2372 = 1 or csa441 = 1) and csa374 = 1 and sa2023 = 1 and sa2025 = 1 and sa1857 = 1; otherwise 0
   inputs: Nucleocapsid_complex_SARS-CoV-2 virion (csa374) (activates), E_SARS-CoV-2 virion (sa2023) (activates), Orf7a_SARS-CoV-2 virion (sa2025) (activates), M_SARS-CoV-2 virion (sa1857) (activates), S2_epithelial cell (sa1601) (activates), cholesterol_simple_molecule (activates), S1:NRP1 complex_complex (activates)
   PMID 32142651, PMID 32094589, PMID 32047258, PMID 32944968
- M_epithelial cell: level 1 if (sa1601 = 1 or sa2372 = 1 or csa441 = 1) and csa374 = 1 and sa2023 = 1 and sa2025 = 1 and sa1857 = 1; otherwise 0
   inputs: Nucleocapsid_complex_SARS-CoV-2 virion (csa374) (activates), E_SARS-CoV-2 virion (sa2023) (activates), Orf7a_SARS-CoV-2 virion (sa2025) (activates), M_SARS-CoV-2 virion (sa1857) (activates), S2_epithelial cell (sa1601) (activates), cholesterol_simple_molecule (activates), S1:NRP1 complex_complex (activates)
   PMID 32142651, PMID 32094589, PMID 32047258, PMID 32944968
- Orf7a_epithelial cell: level 1 if (sa1601 = 1 or sa2372 = 1 or csa441 = 1) and csa374 = 1 and sa2023 = 1 and sa2025 = 1 and sa1857 = 1; otherwise 0
   inputs: Nucleocapsid_complex_SARS-CoV-2 virion (csa374) (activates), E_SARS-CoV-2 virion (sa2023) (activates), Orf7a_SARS-CoV-2 virion (sa2025) (activates), M_SARS-CoV-2 virion (sa1857) (activates), S2_epithelial cell (sa1601) (activates), cholesterol_simple_molecule (activates), S1:NRP1 complex_complex (activates)
   PMID 32142651, PMID 32094589, PMID 32047258, PMID 32944968
- Orf7a (+)ss sgmRNA_rna: level 1 if sa2346 = 1; otherwise 0
   inputs: Orf7a ds sgmRNA_rna (activates)
- Orf7b (+)ss sgmRNA_rna: level 1 if sa2352 = 1; otherwise 0
   inputs: Orf7b ds sgmRNA_rna (activates)
- Orf8 (+)ss sgmRNA_rna: level 1 if sa2349 = 1; otherwise 0
   inputs: Orf8 ds sgmRNA_rna (activates)
- Orf9b (+)ss sgmRNA_rna: level 1 if sa2350 = 1; otherwise 0
   inputs: Orf9b ds sgmRNA_rna (activates)
- Orf14 (+)ss sgmRNA_rna: level 1 if sa2351 = 1; otherwise 0
   inputs: Orf14 ds sgmRNA_rna (activates)
- E (+)ss sgmRNA_rna: level 1 if sa2344 = 1; otherwise 0
   inputs: E ds sgmRNA_rna (activates)
- S (+)ss sgmRNA_rna: level 1 if sa2345 = 1; otherwise 0
   inputs: S ds sgmRNA_rna (activates)
- M (+)ss sgmRNA_rna: level 1 if sa2343 = 1; otherwise 0
   inputs: M ds sgmRNA_rna (activates)
- Orf7a_endosome: level 1 if csa365 = 1 and sa1858 = 1 and sa1986 = 1 and sa1857 = 1 and sa2052 = 1; otherwise 0
   inputs: Nucleocapsid_complex_SARS-CoV-2 virion (csa365) (activates), E_SARS-CoV-2 virion (sa1858) (activates), Orf7a_SARS-CoV-2 virion (sa1986) (activates), M_SARS-CoV-2 virion (sa1857) (activates), S2_SARS-CoV-2 virion (sa2052) (activates)
   PMID 32142651, PMID 32047258
- M_endosome: level 1 if csa365 = 1 and sa1858 = 1 and sa1986 = 1 and sa1857 = 1 and sa2052 = 1; otherwise 0
   inputs: Nucleocapsid_complex_SARS-CoV-2 virion (csa365) (activates), E_SARS-CoV-2 virion (sa1858) (activates), Orf7a_SARS-CoV-2 virion (sa1986) (activates), M_SARS-CoV-2 virion (sa1857) (activates), S2_SARS-CoV-2 virion (sa2052) (activates)
   PMID 32142651, PMID 32047258
- E_endosome: level 1 if csa365 = 1 and sa1858 = 1 and sa1986 = 1 and sa1857 = 1 and sa2052 = 1; otherwise 0
   inputs: Nucleocapsid_complex_SARS-CoV-2 virion (csa365) (activates), E_SARS-CoV-2 virion (sa1858) (activates), Orf7a_SARS-CoV-2 virion (sa1986) (activates), M_SARS-CoV-2 virion (sa1857) (activates), S2_SARS-CoV-2 virion (sa2052) (activates)
   PMID 32142651, PMID 32047258
- S2_SARS-CoV-2 virion (sa2052): level 1 if sa2188 = 1; otherwise 0
   inputs: S2_SARS-CoV-2 virion (sa2188) (activates)
   PMID 32047258
- S2_SARS-CoV-2 virion (sa2188): level 1 if (sa1524 = 1 or sa1525 = 1) and csa431 = 1; otherwise 0
   inputs: ACE2:SPIKE complex_complex_SARS-CoV-2 virion (activates), CTSB (activates), CTSL (activates)
   PMID 32142651
- Nsp12: level 1 if sa2229 = 1 and sa2241 = 1; otherwise 0
   inputs: pp1ab nsp6-16 (activates), Nsp5 (activates)
   PMID 11907209
- Nsp13: level 1 if sa2229 = 1 and sa2241 = 1; otherwise 0
   inputs: pp1ab nsp6-16 (activates), Nsp5 (activates)
   PMID 11907209
- Nsp16: level 1 if sa2229 = 1 and sa2241 = 1; otherwise 0
   inputs: pp1ab nsp6-16 (activates), Nsp5 (activates)
   PMID 11907209
- Nsp10: level 1 if sa2229 = 1 and sa2241 = 1 or sa2224 = 1 and sa2241 = 1; otherwise 0
   inputs: pp1ab nsp6-16 (activates), Nsp5 (activates), pp1a Nsp6-11 (activates)
   PMID 11907209, PMID 11907209
- Nsp9: level 1 if sa2229 = 1 and sa2241 = 1 or sa2224 = 1 and sa2241 = 1; otherwise 0
   inputs: pp1ab nsp6-16 (activates), Nsp5 (activates), pp1a Nsp6-11 (activates)
   PMID 11907209, PMID 11907209
- Nsp8: level 1 if sa2229 = 1 and sa2241 = 1 or sa2224 = 1 and sa2241 = 1; otherwise 0
   inputs: pp1ab nsp6-16 (activates), Nsp5 (activates), pp1a Nsp6-11 (activates)
   PMID 11907209, PMID 11907209
- Nsp7: level 1 if sa2229 = 1 and sa2241 = 1 or sa2224 = 1 and sa2241 = 1; otherwise 0
   inputs: pp1ab nsp6-16 (activates), Nsp5 (activates), pp1a Nsp6-11 (activates)
   PMID 11907209, PMID 11907209
- Nsp6: level 1 if sa2229 = 1 and sa2241 = 1 or sa2224 = 1 and sa2241 = 1; otherwise 0
   inputs: pp1ab nsp6-16 (activates), Nsp5 (activates), pp1a Nsp6-11 (activates)
   PMID 11907209, PMID 11907209
- Nsp15: level 1 if sa2229 = 1 and sa2241 = 1; otherwise 0
   inputs: pp1ab nsp6-16 (activates), Nsp5 (activates)
   PMID 11907209
- Nsp14: level 1 if sa2229 = 1 and sa2241 = 1; otherwise 0
   inputs: pp1ab nsp6-16 (activates), Nsp5 (activates)
   PMID 11907209
- pp1a Nsp3-11_endoplasmic reticulum (sa2220): level 1 if sa1789 = 1; otherwise 0
   inputs: pp1a (activates)
   PMID 15564471
- pp1ab Nsp3-16_endoplasmic reticulum (sa2221): level 1 if sa1790 = 1; otherwise 0
   inputs: pp1ab (activates)
   PMID 15564471
- pp1a Nsp6-11: level 1 if sa2240 = 1; otherwise 0
   inputs: pp1a Nsp3-11_endoplasmic reticulum (sa2240) (activates)
   PMID 21203998, PMID 15564471
- Nsp3: level 1 if sa2243 = 1 or sa2243 = 1; otherwise 0
   inputs: Nsp3-4_glycosylated (activates)
   PMID 15564471, PMID 15564471
- Nsp4: level 1 if sa2243 = 1 or sa2243 = 1; otherwise 0
   inputs: Nsp3-4_glycosylated (activates)
   PMID 15564471, PMID 15564471
- pp1ab nsp6-16: level 1 if sa2244 = 1; otherwise 0
   inputs: pp1ab Nsp3-16_endoplasmic reticulum (sa2244) (activates)
   PMID 21203998, PMID 15564471
- Host translation_phenotype: level 1 if sa2216 = 0 or sa2216 = 0; otherwise 0
   inputs: Nsp1 (inhibits)
   PMID 23035226, PMID 23035226
- ACE2_epithelial cell (sa2238): level 1 if (sa1921 = 1 or sa1537 = 1) and csa368 = 1 and sa1544 = 0; otherwise 0
   inputs: ACE2:SPIKE complex_complex_epithelial cell (csa368) (activates), FURIN (activates), TMPRSS2 (activates), Camostat mesylate_drug (inhibits)
   PMID 32142651, PMID 32362314
- ACE2_default_compartment: level 1 if (sa1921 = 1 or sa1537 = 1) and csa368 = 1 and sa1544 = 0; otherwise 0
   inputs: ACE2:SPIKE complex_complex_epithelial cell (csa368) (activates), FURIN (activates), TMPRSS2 (activates), Camostat mesylate_drug (inhibits)
   PMID 32142651, PMID 32362314
- pp1a Nsp3-11_endoplasmic reticulum (sa2240): level 1 if sa2220 = 1; otherwise 0
   inputs: pp1a Nsp3-11_endoplasmic reticulum (sa2220) (activates)
   PMID 21203998
- Nsp5: level 1 if sa2244 = 1 or sa2240 = 1; otherwise 0
   inputs: pp1ab Nsp3-16_endoplasmic reticulum (sa2244) (activates), pp1a Nsp3-11_endoplasmic reticulum (sa2240) (activates)
   PMID 21203998, PMID 15564471, PMID 21203998, PMID 15564471
- Nsp3-4: level 1 if sa2244 = 1 or sa2240 = 1; otherwise 0
   inputs: pp1ab Nsp3-16_endoplasmic reticulum (sa2244) (activates), pp1a Nsp3-11_endoplasmic reticulum (sa2240) (activates)
   PMID 21203998, PMID 15564471, PMID 21203998, PMID 15564471
- Nsp3-4_glycosylated: level 1 if sa2242 = 1 or sa2242 = 1; otherwise 0
   inputs: Nsp3-4 (activates)
   PMID 15564471, PMID 15564471
- pp1ab Nsp3-16_endoplasmic reticulum (sa2244): level 1 if sa2221 = 1; otherwise 0
   inputs: pp1ab Nsp3-16_endoplasmic reticulum (sa2221) (activates)
   PMID 21203998
- Orf7a_endoplasmic reticulum-Golgi intermediate compartment: level 1 if sa1875 = 1; otherwise 0
   inputs: Orf7a_rough endoplasmic reticulum (activates)
   PMID 31226023
- Orf6_endoplasmic reticulum-Golgi intermediate compartment: level 1 if sa1874 = 1; otherwise 0
   inputs: Orf6_rough endoplasmic reticulum (activates)
   PMID 31226023
- Orf3a_endoplasmic reticulum-Golgi intermediate compartment: level 1 if sa1873 = 1; otherwise 0
   inputs: Orf3a_rough endoplasmic reticulum (activates)
   PMID 31226023
- Orf8_endoplasmic reticulum-Golgi intermediate compartment: level 1 if sa1879 = 1; otherwise 0
   inputs: Orf8_rough endoplasmic reticulum (activates)
   PMID 31226023
- Orf9b_endoplasmic reticulum-Golgi intermediate compartment: level 1 if sa1878 = 1; otherwise 0
   inputs: Orf9b_rough endoplasmic reticulum (activates)
   PMID 31226023
- Orf14_endoplasmic reticulum-Golgi intermediate compartment: level 1 if sa1877 = 1; otherwise 0
   inputs: Orf14_rough endoplasmic reticulum (activates)
   PMID 31226023
- Orf7b_endoplasmic reticulum-Golgi intermediate compartment: level 1 if sa1876 = 1; otherwise 0
   inputs: Orf7b_rough endoplasmic reticulum (activates)
   PMID 31226023
- Orf6  (+)ss sgmRNA_rna: level 1 if sa2347 = 1; otherwise 0
   inputs: Orf6 ds sgmRNA_rna (activates)
- Orf3a (+)ss sgmRNA_rna: level 1 if sa2348 = 1; otherwise 0
   inputs: Orf3a ds sgmRNA_rna (activates)
- cellular response to exogenous dsRNA_phenotype: level 1 if sa2205 = 0; otherwise 0
   inputs: Nsp15 (inhibits)
   PMID 28484023
- M (-)ss sgmRNA_rna_double membrane vesicle viral factory: level 1 if sa2343 = 1; otherwise 0
   inputs: M ds sgmRNA_rna (activates)
- E (-)ss sgmRNA_rna_double membrane vesicle viral factory: level 1 if sa2344 = 1; otherwise 0
   inputs: E ds sgmRNA_rna (activates)
- S (-)ss sgmRNA_rna_double membrane vesicle viral factory: level 1 if sa2345 = 1; otherwise 0
   inputs: S ds sgmRNA_rna (activates)
- Orf7a (-)ss sgmRNA_rna_double membrane vesicle viral factory: level 1 if sa2346 = 1; otherwise 0
   inputs: Orf7a ds sgmRNA_rna (activates)
- Orf6 (-)ss sgmRNA_rna_double membrane vesicle viral factory: level 1 if sa2347 = 1; otherwise 0
   inputs: Orf6 ds sgmRNA_rna (activates)
- Orf3a (-)ss sgmRNA_rna_double membrane vesicle viral factory: level 1 if sa2348 = 1; otherwise 0
   inputs: Orf3a ds sgmRNA_rna (activates)
- Orf8 (-)ss sgmRNA_rna_double membrane vesicle viral factory: level 1 if sa2349 = 1; otherwise 0
   inputs: Orf8 ds sgmRNA_rna (activates)
- Orf9b (-)ss sgmRNA_rna_double membrane vesicle viral factory: level 1 if sa2350 = 1; otherwise 0
   inputs: Orf9b ds sgmRNA_rna (activates)
- Orf14 (-)ss sgmRNA_rna_double membrane vesicle viral factory: level 1 if sa2351 = 1; otherwise 0
   inputs: Orf14 ds sgmRNA_rna (activates)
- Orf7b (-)ss sgmRNA_rna_double membrane vesicle viral factory: level 1 if sa2352 = 1; otherwise 0
   inputs: Orf7b ds sgmRNA_rna (activates)
- (-)ss gRNA_rna_double membrane vesicle viral factory: level 1 if sa2342 = 1; otherwise 0
   inputs: ds gRNA_rna (activates)
- Orf7b (-)ss sgmRNA_rna_epithelial cell: level 1 if sa2328 = 1 and csa410 = 1; otherwise 0
   inputs: (-)ss gRNA_rna_epithelial cell (activates), Replication transcription complex_complex_double membrane vesicle viral factory (csa410) (activates)
   PMID 8830530
- Orf14 (-)ss sgmRNA_rna_epithelial cell: level 1 if sa2328 = 1 and csa410 = 1; otherwise 0
   inputs: (-)ss gRNA_rna_epithelial cell (activates), Replication transcription complex_complex_double membrane vesicle viral factory (csa410) (activates)
   PMID 8830530
- Orf9b (-)ss sgmRNA_rna_epithelial cell: level 1 if sa2328 = 1 and csa410 = 1; otherwise 0
   inputs: (-)ss gRNA_rna_epithelial cell (activates), Replication transcription complex_complex_double membrane vesicle viral factory (csa410) (activates)
   PMID 8830530
- Orf8 (-)ss sgmRNA_rna_epithelial cell: level 1 if sa2328 = 1 and csa410 = 1; otherwise 0
   inputs: (-)ss gRNA_rna_epithelial cell (activates), Replication transcription complex_complex_double membrane vesicle viral factory (csa410) (activates)
   PMID 8830530
- Orf3a (-)ss sgmRNA_rna_epithelial cell: level 1 if sa2328 = 1 and csa410 = 1; otherwise 0
   inputs: (-)ss gRNA_rna_epithelial cell (activates), Replication transcription complex_complex_double membrane vesicle viral factory (csa410) (activates)
   PMID 8830530
- Orf6 (-)ss sgmRNA_rna_epithelial cell: level 1 if sa2328 = 1 and csa410 = 1; otherwise 0
   inputs: (-)ss gRNA_rna_epithelial cell (activates), Replication transcription complex_complex_double membrane vesicle viral factory (csa410) (activates)
   PMID 8830530
- Orf7a (-)ss sgmRNA_rna_epithelial cell: level 1 if sa2328 = 1 and csa410 = 1; otherwise 0
   inputs: (-)ss gRNA_rna_epithelial cell (activates), Replication transcription complex_complex_double membrane vesicle viral factory (csa410) (activates)
   PMID 8830530
- S (-)ss sgmRNA_rna_epithelial cell: level 1 if sa2328 = 1 and csa410 = 1; otherwise 0
   inputs: (-)ss gRNA_rna_epithelial cell (activates), Replication transcription complex_complex_double membrane vesicle viral factory (csa410) (activates)
   PMID 8830530
- E (-)ss sgmRNA_rna_epithelial cell: level 1 if sa2328 = 1 and csa410 = 1; otherwise 0
   inputs: (-)ss gRNA_rna_epithelial cell (activates), Replication transcription complex_complex_double membrane vesicle viral factory (csa410) (activates)
   PMID 8830530
- M (-)ss sgmRNA_rna_epithelial cell: level 1 if sa2328 = 1 and csa410 = 1; otherwise 0
   inputs: (-)ss gRNA_rna_epithelial cell (activates), Replication transcription complex_complex_double membrane vesicle viral factory (csa410) (activates)
   PMID 8830530
- ds gRNA_rna: level 1 if sa2328 = 1 and csa410 = 1; otherwise 0
   inputs: (-)ss gRNA_rna_epithelial cell (activates), Replication transcription complex_complex_double membrane vesicle viral factory (csa410) (activates)
   PMID 22438542
- M ds sgmRNA_rna: level 1 if sa2327 = 1 and csa410 = 1; otherwise 0
   inputs: M (-)ss sgmRNA_rna_epithelial cell (activates), Replication transcription complex_complex_double membrane vesicle viral factory (csa410) (activates)
   PMID 22438542
- E ds sgmRNA_rna: level 1 if sa2326 = 1 and csa410 = 1; otherwise 0
   inputs: E (-)ss sgmRNA_rna_epithelial cell (activates), Replication transcription complex_complex_double membrane vesicle viral factory (csa410) (activates)
   PMID 22438542, PMID 11142
- S ds sgmRNA_rna: level 1 if sa2325 = 1 and csa410 = 1; otherwise 0
   inputs: S (-)ss sgmRNA_rna_epithelial cell (activates), Replication transcription complex_complex_double membrane vesicle viral factory (csa410) (activates)
   PMID 22438542, PMID 11142
- Orf7a ds sgmRNA_rna: level 1 if sa2324 = 1 and csa410 = 1; otherwise 0
   inputs: Orf7a (-)ss sgmRNA_rna_epithelial cell (activates), Replication transcription complex_complex_double membrane vesicle viral factory (csa410) (activates)
   PMID 22438542
- Orf6 ds sgmRNA_rna: level 1 if sa2323 = 1 and csa410 = 1; otherwise 0
   inputs: Orf6 (-)ss sgmRNA_rna_epithelial cell (activates), Replication transcription complex_complex_double membrane vesicle viral factory (csa410) (activates)
   PMID 22438542
- Orf3a ds sgmRNA_rna: level 1 if sa2322 = 1 and csa410 = 1; otherwise 0
   inputs: Orf3a (-)ss sgmRNA_rna_epithelial cell (activates), Replication transcription complex_complex_double membrane vesicle viral factory (csa410) (activates)
   PMID 22438542
- Orf8 ds sgmRNA_rna: level 1 if sa2321 = 1 and csa410 = 1; otherwise 0
   inputs: Orf8 (-)ss sgmRNA_rna_epithelial cell (activates), Replication transcription complex_complex_double membrane vesicle viral factory (csa410) (activates)
   PMID 22438542
- Orf9b ds sgmRNA_rna: level 1 if sa2320 = 1 and csa410 = 1; otherwise 0
   inputs: Orf9b (-)ss sgmRNA_rna_epithelial cell (activates), Replication transcription complex_complex_double membrane vesicle viral factory (csa410) (activates)
   PMID 22438542
- Orf14 ds sgmRNA_rna: level 1 if sa2319 = 1 and csa410 = 1; otherwise 0
   inputs: Orf14 (-)ss sgmRNA_rna_epithelial cell (activates), Replication transcription complex_complex_double membrane vesicle viral factory (csa410) (activates)
   PMID 22438542
- Orf7b ds sgmRNA_rna: level 1 if sa2318 = 1 and csa410 = 1; otherwise 0
   inputs: Orf7b (-)ss sgmRNA_rna_epithelial cell (activates), Replication transcription complex_complex_double membrane vesicle viral factory (csa410) (activates)
   PMID 22438542
- N ds sgmRNA_rna: level 1 if sa2353 = 1 and csa410 = 1; otherwise 0
   inputs: N  (-)ss sgmRNA_rna (activates), Replication transcription complex_complex_double membrane vesicle viral factory (csa410) (activates)
   PMID 22438542
- N (-)ss sgmRNA_rna: level 1 if sa2354 = 1; otherwise 0
   inputs: N ds sgmRNA_rna (activates)
- Nsp1: level 1 if sa1790 = 1 or sa1789 = 1; otherwise 0
   inputs: pp1ab (activates), pp1a (activates)
   PMID 15564471, PMID 15564471
- Nsp2: level 1 if sa1790 = 1 or sa1789 = 1; otherwise 0
   inputs: pp1ab (activates), pp1a (activates)
   PMID 15564471, PMID 15564471
- Nsp11: level 1 if sa2224 = 1 and sa2241 = 1; otherwise 0
   inputs: pp1a Nsp6-11 (activates), Nsp5 (activates)
   PMID 11907209
- N  (-)ss sgmRNA_rna: level 1 if sa2328 = 1 and csa410 = 1; otherwise 0
   inputs: (-)ss gRNA_rna_epithelial cell (activates), Replication transcription complex_complex_double membrane vesicle viral factory (csa410) (activates)
   PMID 8830530
- (-)ss gRNA_rna_epithelial cell: level 1 if sa1675 = 1 and csa410 = 1; otherwise 0
   inputs: (+)ss gRNA_rna (activates), Replication transcription complex_complex_double membrane vesicle viral factory (csa410) (activates)
   PMID 22438542

This is source.raw (SBML model, repository sybila/biodivine-boolean-models).

Organism: Severe acute respiratory syndrome coronavirus 2 (part 2 of 2)